MNXR106336: 4-hydroxy-4-methyl-2-oxoglutarate pyruvate-lyase (pyruvate-forming)

Reaction: (R)-4-hydroxy-4-methyl-2-oxoglutarate = 2 pyruvate
Mass and charge balanced.
Compounds:
- (R)-4-hydroxy-4-methyl-2-oxoglutarate (MNXM2196; metacycM:CPD-11855), C6H6O6, charge -2, SMILES C[C@@](O)(CC(=O)C(=O)[O-])C(=O)[O-]
- pyruvate (MNXM23; chebi:15361), C3H3O3, charge -1, SMILES CC(=O)C(=O)[O-]
EC numbers: 4.1.3.17 (4-hydroxy-4-methyl-2-oxoglutarate aldolase)

The same reaction in each source database:
- KEGG R00008 (4-hydroxy-4-methyl-2-oxoglutarate pyruvate-lyase (pyruvate-forming)): Parapyruvate <=> 2 Pyruvate
- MetaCyc 4.1.3.17-RXN (4-hydroxy-4-methyl-2-oxoglutarate pyruvate-lyase (pyruvate-forming)): 4-hydroxy-4-methyl-2-oxoglutarate <=> 2 pyruvate
- MetaCyc RXN-12074: (R)-4-hydroxy-4-methyl-2-oxoglutarate <=> 2 pyruvate
- Rhea 22748: 4-hydroxy-4-methyl-2-oxoglutarate = 2 pyruvate
- SABIO-RK 6474: 4-Hydroxy-4-methyl-2-oxoglutarate = 2 Pyruvate
- ModelSEED rxn00004 (4-hydroxy-4-methyl-2-oxoglutarate pyruvate-lyase (pyruvate-forming); 4-Hydroxy-4-methyl-2-oxoglutarate pyruvate-lyase; R00008): Parapyruvate = 2 Pyruvate
- ModelSEED rxn18929 (gamma-methyl-gamma-hydroxy-alpha-ketoglutaric aldolase; 4-hydroxy-4-methyl-2-ketoglutarate aldolase; 4-hydroxy-4-methyl-2-oxoglutarate aldolase; 4-hydroxy-4-methyl-2-oxoglutarate pyruvate-lyase; 4-hydroxy-4-methyl-2-oxoglutarate pyruvate-lyase (pyruvate-forming); 4.1.3.17-RXN.c; pyruvate aldolase): CPD-187 = 2 Pyruvate
- ModelSEED rxn18930 (RXN-12074.c): (D)-4-hydroxy-4-methyl-2-oxoglutarate = 2 Pyruvate
